Organism: Homo sapiens
Source: PhosphoSitePlus regulatory sites

Modified sites with a known effect (1):
- T370 phosphorylation: KHEYFREtPLPIDPS | function: enzymatic activity, induced | process: carcinogenesis, inhibited; cell adhesion, altered; transcription, inhibited; signaling pathway regulation | note: inhibited the VEGF promoter activity, inhibits angiogenesis;  breast cancer metastasis inhibited, integrin B3 promoter activity inhibited, ERalpha protein levels repressed; inhibiting the invasion of breast cancer cells | PMID 25106495; 26470709

Protein: CDK11A (cyclin dependent kinase 11A)
Protein type: Cell cycle regulation; EC 2.7.11.22; KINASE; Kinase, protein; Motility/polarity/chemotaxis; Protein kinase, CMGC; Protein kinase, Ser/Thr (non-receptor); RNA processing
UniProt: Q9UQ88-10
